piperic acid
Homo sapiens, Comparative Toxicogenomics Database, MeSH C017637

Effects on cell and tissue processes:
- [sodium arsenite affects lipid metabolic process] which results in increased abundance of piperic acid, in Hep G2 Cells (PMID 38734222)
